Pathway: dUMP biosynthesis
Organism: Caldanaerobacter subterraneus subsp. tengcongensis (strain DSM 15242 / JCM 11007 / NBRC 100824 / MB4) (Thermoanaerobacter tengcongensis)

Class: Pyrimidine metabolism

Sub-pathway: dUMP from dCTP (dUTP route)
Step 2 of 2: Deoxyuridine 5'-triphosphate nucleotidohydrolase, gene dut (TTE1384), UniProt Q8RA46, EC 3.6.1.23
  dUTP + H2O = dUMP + diphosphate + H(+) [RHEA:10248]
  Cofactors: Mg(2+)
  Function: This enzyme is involved in nucleotide metabolism: it produces dUMP, the immediate precursor of thymidine nucleotides and it decreases the intracellular concentration of dUTP so that uracil cannot be incorporated into DNA.
  Evidence for the pathway: by sequence model
